5-hydroxybenzimidazole ribotide O-methyltransferase
KEGG reaction R13615

Equation:
S-Adenosyl-L-methionine + 5-Hydroxybenzimidazole ribotide <=> S-Adenosyl-L-homocysteine + 5-Methoxybenzimidazole ribotide

Enzymes:
- 5-hydroxybenzimidazole ribotide O-methyltransferase (EC 2.1.1.405)
